ModelSEED biochemistry: EC 3.6.3 (part 8 of 11)

925 reactions.

H2O [inside] + ATP [inside] + gramicidin B [outside] => ADP [inside] + Phosphate [inside] + H+ [inside] + gramicidin B [inside]
  oligopeptide-transporting ATPase, rxn18629; EC 3.6.3.23; dG'0 -6.3 +/- 0.1 kcal/mol (eQuilibrator); MetaCyc 3.6.3.23-RXN; also called ATP phosphohydrolase (oligopeptide-importing); oligopeptide permease
H2O [inside] + ATP [inside] + gramicidin C [outside] => ADP [inside] + Phosphate [inside] + H+ [inside] + gramicidin C [inside]
  oligopeptide-transporting ATPase, rxn18630; EC 3.6.3.23; dG'0 -6.3 +/- 0.1 kcal/mol (eQuilibrator); MetaCyc 3.6.3.23-RXN; also called ATP phosphohydrolase (oligopeptide-importing); oligopeptide permease
H2O [inside] + ATP [inside] + aeruginosin B [outside] => ADP [inside] + Phosphate [inside] + H+ [inside] + aeruginosin B [inside]
  oligopeptide-transporting ATPase, rxn18631; EC 3.6.3.23; dG'0 -6.3 +/- 0.1 kcal/mol (eQuilibrator); MetaCyc 3.6.3.23-RXN; also called ATP phosphohydrolase (oligopeptide-importing); oligopeptide permease
H2O [inside] + ATP [inside] + gly-pro [outside] => ADP [inside] + Phosphate [inside] + H+ [inside] + gly-pro [inside]
  oligopeptide-transporting ATPase, rxn18632; EC 3.6.3.23; dG'0 -6.3 +/- 0.1 kcal/mol (eQuilibrator); MetaCyc 3.6.3.23-RXN; Rhea 36447, 36448, 36449, 36450; also called ATP phosphohydrolase (oligopeptide-importing); oligopeptide permease
H2O [inside] + ATP [inside] + Angiotonin [outside] => ADP [inside] + Phosphate [inside] + H+ [inside] + Angiotonin [inside]
  oligopeptide-transporting ATPase, rxn18633; EC 3.6.3.23; dG'0 -6.3 +/- 0.1 kcal/mol (eQuilibrator); MetaCyc 3.6.3.23-RXN; also called ATP phosphohydrolase (oligopeptide-importing); oligopeptide permease
H2O [inside] + ATP [inside] + Angiotensin (1-7) [outside] => ADP [inside] + Phosphate [inside] + H+ [inside] + Angiotensin (1-7) [inside]
  oligopeptide-transporting ATPase, rxn18634; EC 3.6.3.23; dG'0 -6.3 +/- 0.1 kcal/mol (eQuilibrator); MetaCyc 3.6.3.23-RXN; also called ATP phosphohydrolase (oligopeptide-importing); oligopeptide permease
H2O [inside] + ATP [inside] + Homocarnosine [outside] => ADP [inside] + Phosphate [inside] + H+ [inside] + Homocarnosine [inside]
  oligopeptide-transporting ATPase, rxn18635; EC 3.6.3.23; dG'0 -6.3 +/- 0.1 kcal/mol (eQuilibrator); MetaCyc 3.6.3.23-RXN; also called ATP phosphohydrolase (oligopeptide-importing); oligopeptide permease
H2O [inside] + ATP [inside] + L-balenine [outside] => ADP [inside] + Phosphate [inside] + H+ [inside] + L-balenine [inside]
  oligopeptide-transporting ATPase, rxn18636; EC 3.6.3.23; dG'0 -6.3 +/- 0.1 kcal/mol (eQuilibrator); MetaCyc 3.6.3.23-RXN; also called ATP phosphohydrolase (oligopeptide-importing); oligopeptide permease
H2O [inside] + ATP [inside] + D-Alanyl-(R)-lactate [outside] => ADP [inside] + Phosphate [inside] + H+ [inside] + D-Alanyl-(R)-lactate [inside]
  oligopeptide-transporting ATPase, rxn18637; EC 3.6.3.23; dG'0 -6.3 +/- 0.1 kcal/mol (eQuilibrator); MetaCyc 3.6.3.23-RXN; also called ATP phosphohydrolase (oligopeptide-importing); oligopeptide permease
H2O [inside] + ATP [inside] + D-Alanyl-D-serine [outside] => ADP [inside] + Phosphate [inside] + H+ [inside] + D-Alanyl-D-serine [inside]
  oligopeptide-transporting ATPase, rxn18638; EC 3.6.3.23; dG'0 -6.3 +/- 0.1 kcal/mol (eQuilibrator); MetaCyc 3.6.3.23-RXN; also called ATP phosphohydrolase (oligopeptide-importing); oligopeptide permease
H2O [inside] + ATP [inside] + Glycyl-leucine [outside] => ADP [inside] + Phosphate [inside] + H+ [inside] + Glycyl-leucine [inside]
  oligopeptide-transporting ATPase, rxn18639; EC 3.6.3.23; dG'0 -6.3 +/- 0.1 kcal/mol (eQuilibrator); MetaCyc 3.6.3.23-RXN; also called ATP phosphohydrolase (oligopeptide-importing); oligopeptide permease
H2O [inside] + ATP [inside] + L-Serylglycine [outside] => ADP [inside] + Phosphate [inside] + H+ [inside] + L-Serylglycine [inside]
  oligopeptide-transporting ATPase, rxn18640; EC 3.6.3.23; dG'0 -6.3 +/- 0.1 kcal/mol (eQuilibrator); MetaCyc 3.6.3.23-RXN; also called ATP phosphohydrolase (oligopeptide-importing); oligopeptide permease
H2O [inside] + ATP [inside] + Angiotensin I [outside] => ADP [inside] + Phosphate [inside] + H+ [inside] + Angiotensin I [inside]
  oligopeptide-transporting ATPase, rxn18641; EC 3.6.3.23; dG'0 -6.3 +/- 0.1 kcal/mol (eQuilibrator); MetaCyc 3.6.3.23-RXN; also called ATP phosphohydrolase (oligopeptide-importing); oligopeptide permease
H2O [inside] + ATP [inside] + Glu-Glu [outside] => ADP [inside] + Phosphate [inside] + H+ [inside] + Glu-Glu [inside]
  oligopeptide-transporting ATPase, rxn18642; EC 3.6.3.23; dG'0 -6.3 +/- 0.1 kcal/mol (eQuilibrator); MetaCyc 3.6.3.23-RXN; also called ATP phosphohydrolase (oligopeptide-importing); oligopeptide permease
H2O [inside] + ATP [inside] + beta-homovaline-beta-homoalanine-beta-homoleucine [outside] => ADP [inside] + Phosphate [inside] + H+ [inside] + beta-homovaline-beta-homoalanine-beta-homoleucine [inside]
  oligopeptide-transporting ATPase, rxn18643; EC 3.6.3.23; dG'0 -6.3 +/- 0.1 kcal/mol (eQuilibrator); MetaCyc 3.6.3.23-RXN; also called ATP phosphohydrolase (oligopeptide-importing); oligopeptide permease
H2O [inside] + ATP [inside] + beta-homoalanine-beta-homoleucine [outside] => ADP [inside] + Phosphate [inside] + H+ [inside] + beta-homoalanine-beta-homoleucine [inside]
  oligopeptide-transporting ATPase, rxn18644; EC 3.6.3.23; dG'0 -6.3 +/- 0.1 kcal/mol (eQuilibrator); MetaCyc 3.6.3.23-RXN; also called ATP phosphohydrolase (oligopeptide-importing); oligopeptide permease
H2O [inside] + ATP [inside] + N-Acetyl-D-glucosaminyl-N-acetylmuramoyl-L-Ala-D-glutamyl-6-carboxy- L-lysyl-D-alanine [outside] => ADP [inside] + Phosphate [inside] + H+ [inside] + N-Acetyl-D-glucosaminyl-N-acetylmuramoyl-L-Ala-D-glutamyl-6-carboxy- L-lysyl-D-alanine [inside]
  oligopeptide-transporting ATPase, rxn18645; EC 3.6.3.23; dG'0 -6.3 +/- 0.1 kcal/mol (eQuilibrator); MetaCyc 3.6.3.23-RXN; also called ATP phosphohydrolase (oligopeptide-importing); oligopeptide permease
H2O [inside] + ATP [inside] + N-Acetyl-D-glucosaminyl-N-acetylmuramoyl-L-Ala-D-glutamyl-6-carboxy- L-lysine [outside] => ADP [inside] + Phosphate [inside] + H+ [inside] + N-Acetyl-D-glucosaminyl-N-acetylmuramoyl-L-Ala-D-glutamyl-6-carboxy- L-lysine [inside]
  oligopeptide-transporting ATPase, rxn18646; EC 3.6.3.23; dG'0 -6.3 +/- 0.1 kcal/mol (eQuilibrator); MetaCyc 3.6.3.23-RXN; also called ATP phosphohydrolase (oligopeptide-importing); oligopeptide permease
H2O [inside] + ATP [inside] + met-ala [outside] => ADP [inside] + Phosphate [inside] + H+ [inside] + met-ala [inside]
  oligopeptide-transporting ATPase, rxn18647; EC 3.6.3.23; dG'0 -6.3 +/- 0.1 kcal/mol (eQuilibrator); MetaCyc 3.6.3.23-RXN; Rhea 37327, 37328, 37329, 37330; also called ATP phosphohydrolase (oligopeptide-importing); oligopeptide permease
H2O [inside] + ATP [inside] + gly-asn [outside] => ADP [inside] + Phosphate [inside] + H+ [inside] + gly-asn [inside]
  oligopeptide-transporting ATPase, rxn18648; EC 3.6.3.23; dG'0 -6.3 +/- 0.1 kcal/mol (eQuilibrator); MetaCyc 3.6.3.23-RXN; Rhea 37303, 37304, 37305, 37306; also called ATP phosphohydrolase (oligopeptide-importing); oligopeptide permease
H2O [inside] + ATP [inside] + ala-thr [outside] => ADP [inside] + Phosphate [inside] + H+ [inside] + ala-thr [inside]
  oligopeptide-transporting ATPase, rxn18649; EC 3.6.3.23; dG'0 -6.3 +/- 0.1 kcal/mol (eQuilibrator); MetaCyc 3.6.3.23-RXN; Rhea 37295, 37296, 37297, 37298; also called ATP phosphohydrolase (oligopeptide-importing); oligopeptide permease
H2O [inside] + ATP [inside] + Thiostrepton [outside] => ADP [inside] + Phosphate [inside] + H+ [inside] + Thiostrepton [inside]
  oligopeptide-transporting ATPase, rxn18650; EC 3.6.3.23; dG'0 -6.3 +/- 0.1 kcal/mol (eQuilibrator); MetaCyc 3.6.3.23-RXN; also called ATP phosphohydrolase (oligopeptide-importing); oligopeptide permease
H2O [inside] + ATP [inside] + Kyotorphin [outside] => ADP [inside] + Phosphate [inside] + H+ [inside] + Kyotorphin [inside]
  oligopeptide-transporting ATPase, rxn18651; EC 3.6.3.23; dG'0 -6.3 +/- 0.1 kcal/mol (eQuilibrator); MetaCyc 3.6.3.23-RXN; also called ATP phosphohydrolase (oligopeptide-importing); oligopeptide permease
H2O [inside] + ATP [inside] + gamma-L-Glutamyl-L-cysteinyl-beta-alanine [outside] => ADP [inside] + Phosphate [inside] + H+ [inside] + gamma-L-Glutamyl-L-cysteinyl-beta-alanine [inside]
  oligopeptide-transporting ATPase, rxn18652; EC 3.6.3.23; dG'0 -6.3 +/- 0.1 kcal/mol (eQuilibrator); MetaCyc 3.6.3.23-RXN; also called ATP phosphohydrolase (oligopeptide-importing); oligopeptide permease
H2O [inside] + ATP [inside] + gly-glu [outside] => ADP [inside] + Phosphate [inside] + H+ [inside] + gly-glu [inside]
  oligopeptide-transporting ATPase, rxn18653; EC 3.6.3.23; dG'0 -6.3 +/- 0.1 kcal/mol (eQuilibrator); MetaCyc 3.6.3.23-RXN; Rhea 36451, 36452, 36453, 36454; also called ATP phosphohydrolase (oligopeptide-importing); oligopeptide permease
H2O [inside] + ATP [inside] + Anserine [outside] => ADP [inside] + Phosphate [inside] + H+ [inside] + Anserine [inside]
  oligopeptide-transporting ATPase, rxn18654; EC 3.6.3.23; dG'0 -6.3 +/- 0.1 kcal/mol (eQuilibrator); MetaCyc 3.6.3.23-RXN; also called ATP phosphohydrolase (oligopeptide-importing); oligopeptide permease
H2O [inside] + ATP [inside] + L-Ala-gamma-D-Glu-DAP-D-Ala [outside] => ADP [inside] + Phosphate [inside] + H+ [inside] + L-Ala-gamma-D-Glu-DAP-D-Ala [inside]
  oligopeptide-transporting ATPase, rxn18655; EC 3.6.3.23; dG'0 -6.3 +/- 0.1 kcal/mol (eQuilibrator); MetaCyc 3.6.3.23-RXN; also called ATP phosphohydrolase (oligopeptide-importing); oligopeptide permease
H2O [inside] + ATP [inside] + L-alanine-L-glutamate [outside] => ADP [inside] + Phosphate [inside] + H+ [inside] + L-alanine-L-glutamate [inside]
  oligopeptide-transporting ATPase, rxn18656; EC 3.6.3.23; dG'0 -6.3 +/- 0.1 kcal/mol (eQuilibrator); MetaCyc 3.6.3.23-RXN; BiGG DIPEPAEabctpp; Rhea 37043, 37044, 37045, 37046; also called ATP phosphohydrolase (oligopeptide-importing); Dipeptide transport via ABC system (ala-glu); oligopeptide permease
H2O [inside] + ATP [inside] + L-alanine-D-glutamate [outside] => ADP [inside] + Phosphate [inside] + H+ [inside] + L-alanine-D-glutamate [inside]
  oligopeptide-transporting ATPase, rxn18657; EC 3.6.3.23; dG'0 -6.3 +/- 0.1 kcal/mol (eQuilibrator); MetaCyc 3.6.3.23-RXN; also called ATP phosphohydrolase (oligopeptide-importing); oligopeptide permease
H2O [inside] + ATP [inside] + Ala-Ala [outside] => ADP [inside] + Phosphate [inside] + H+ [inside] + Ala-Ala [inside]
  oligopeptide-transporting ATPase, rxn18658; EC 3.6.3.23; dG'0 -6.3 +/- 0.1 kcal/mol (eQuilibrator); MetaCyc 3.6.3.23-RXN; BiGG ALAALAabcpp; also called ATP phosphohydrolase (oligopeptide-importing); D-alanyl-D-alanine (DalaDala) transport via ABC system; oligopeptide permease; obsolete duplicate of rxn08098
H2O [inside] + ATP [inside] + Glycylglycine [outside] => ADP [inside] + Phosphate [inside] + H+ [inside] + Glycylglycine [inside]
  oligopeptide-transporting ATPase, rxn18659; EC 3.6.3.23; dG'0 -6.3 +/- 0.1 kcal/mol (eQuilibrator); MetaCyc 3.6.3.23-RXN; also called ATP phosphohydrolase (oligopeptide-importing); oligopeptide permease
H2O [inside] + ATP [inside] + L-Ala-D-Glu-meso-A2pm [outside] => ADP [inside] + Phosphate [inside] + H+ [inside] + L-Ala-D-Glu-meso-A2pm [inside]
  oligopeptide-transporting ATPase, rxn18660; EC 3.6.3.23; dG'0 -6.3 +/- 0.1 kcal/mol (eQuilibrator); MetaCyc 3.6.3.23-RXN; also called ATP phosphohydrolase (oligopeptide-importing); TRANS-RXN0-268.cp; oligopeptide permease
H2O [inside] + ATP [inside] + Leucyl-leucine [outside] => ADP [inside] + Phosphate [inside] + H+ [inside] + Leucyl-leucine [inside]
  oligopeptide-transporting ATPase, rxn18661; EC 3.6.3.23; dG'0 -6.3 +/- 0.1 kcal/mol (eQuilibrator); MetaCyc 3.6.3.23-RXN; also called ATP phosphohydrolase (oligopeptide-importing); oligopeptide permease
H2O [inside] + ATP [inside] + Viomycin [outside] => ADP [inside] + Phosphate [inside] + H+ [inside] + Viomycin [inside]
  oligopeptide-transporting ATPase, rxn18662; EC 3.6.3.23; dG'0 -6.3 +/- 0.1 kcal/mol (eQuilibrator); MetaCyc 3.6.3.23-RXN; also called ATP phosphohydrolase (oligopeptide-importing); oligopeptide permease
H2O [inside] + ATP [inside] + L-alanine-L-glutamate [outside] => ADP [inside] + Phosphate [inside] + H+ [inside] + L-alanine-L-glutamate [inside]
  Dipeptide transport via ABC system (ala-glu) (periplasm), rxn27653; EC 3.6.3.23; dG'0 -6.3 +/- 0.1 kcal/mol (eQuilibrator); MetaCyc 3.6.3.23-RXN; BiGG DIPEPAEabctpp; Rhea 37043, 37044, 37045, 37046; also called ATP phosphohydrolase (oligopeptide-importing); Dipeptide transport via ABC system (ala-glu); oligopeptide permease; oligopeptide-transporting ATPase; obsolete duplicate of rxn18656
H2O [inside] + ATP [inside] + L-Ala-D-Glu-meso-A2pm [outside] => ADP [inside] + Phosphate [inside] + H+ [inside] + L-Ala-D-Glu-meso-A2pm [inside]
  TRANS-RXN0-268.cp, rxn29138; EC 3.6.3.23; dG'0 -6.3 +/- 0.1 kcal/mol (eQuilibrator); MetaCyc 3.6.3.23-RXN; also called ATP phosphohydrolase (oligopeptide-importing); oligopeptide permease; oligopeptide-transporting ATPase; obsolete duplicate of rxn18660
H2O [inside] + ATP [inside] + Ni2+ [outside] => ADP [inside] + Phosphate [inside] + H+ [inside] + Ni2+ [inside]
  nickel transport via ABC system, rxn05174; EC 3.6.3.24, 7.2.2.i; dG'0 -6.3 +/- 0.1 kcal/mol (eQuilibrator); MetaCyc 3.6.3.24-RXN, ABC-20-RXN; BiGG NI2uabcpp, NIabc; Rhea 15557, 15558, 15559, 15560; also called ABC-20-RXN.cp; ATP phosphohydrolase (nickel-importing); Nickel-ABC transport; nickel transport via ABC system (uptake)
H2O [inside] + ATP [inside] + Ni2+ [outside] => ADP [inside] + Phosphate [inside] + H+ [inside] + Ni2+ [inside]
  nickel transport via ABC system (uptake, periplasm), rxn08993; EC 3.6.3.24, 7.2.2.i; dG'0 -6.3 +/- 0.1 kcal/mol (eQuilibrator); MetaCyc 3.6.3.24-RXN, ABC-20-RXN; BiGG NI2uabcpp, NIabc; Rhea 15557, 15558, 15559, 15560; also called ABC-20-RXN.cp; ATP phosphohydrolase (nickel-importing); Nickel-ABC transport; nickel transport via ABC system; obsolete duplicate of rxn05174, rxn18663, rxn27631
H2O [inside] + ATP [inside] + Ni2+ [outside] => ADP [inside] + Phosphate [inside] + H+ [inside] + Ni2+ [inside]
  nickel-transporting ATPase, rxn18663; EC 3.6.3.24, 7.2.2.i; dG'0 -6.3 +/- 0.1 kcal/mol (eQuilibrator); MetaCyc 3.6.3.24-RXN, ABC-20-RXN; BiGG NI2uabcpp, NIabc; Rhea 15557, 15558, 15559, 15560; also called ABC-20-RXN.cp; ATP phosphohydrolase (nickel-importing); Nickel-ABC transport; nickel transport via ABC system; obsolete duplicate of rxn05174, rxn08993, rxn27631
H2O [inside] + ATP [inside] + Ni2+ [outside] => ADP [inside] + Phosphate [inside] + H+ [inside] + Ni2+ [inside]
  ABC-20-RXN.cp, rxn27631; EC 3.6.3.24, 7.2.2.i; dG'0 -6.3 +/- 0.1 kcal/mol (eQuilibrator); MetaCyc 3.6.3.24-RXN, ABC-20-RXN; BiGG NI2uabcpp, NIabc; Rhea 15557, 15558, 15559, 15560; also called ATP phosphohydrolase (nickel-importing); Nickel-ABC transport; nickel transport via ABC system; nickel transport via ABC system (uptake); obsolete duplicate of rxn05174, rxn08993, rxn18663
H2O [inside] + ATP [inside] + Sulfate [outside] => ADP [inside] + Phosphate [inside] + Sulfate [inside] + H+ [inside]
  sulfate-transporting ATPase, rxn05153; EC 3.6.3.25; dG'0 -6.3 +/- 0.1 kcal/mol (eQuilibrator); MetaCyc 3.6.3.25-RXN, ABC-70-RXN; BiGG SULabc, SULabcpp; Rhea 10192, 10193, 10194, 10195; also called ABC-70-RXN.cp; ATP phosphohydrolase (sulfate-importing); Sulfate-ABC transport; sulfate transport via ABC system
H2O [inside] + ATP [inside] + H2S2O3 [outside] => ADP [inside] + Phosphate [inside] + H+ [inside] + H2S2O3 [inside]
  thiosulfate transport via ABC system, rxn05176; EC 3.6.3.25, 7.3.2.d; dG'0 -6.3 +/- 0.1 kcal/mol (eQuilibrator); MetaCyc ABC-7-RXN; BiGG TSULabc, TSULabcpp; Rhea 29871, 29872, 29873, 29874; also called ABC-7-RXN.cp; Thiosulfate-ABC transport
H2O [inside] + ATP [inside] + Sulfate [outside] => ADP [inside] + Phosphate [inside] + Sulfate [inside] + H+ [inside]
  ABC-70-RXN.cp, rxn09276; EC 3.6.3.25; dG'0 -6.3 +/- 0.1 kcal/mol (eQuilibrator); MetaCyc 3.6.3.25-RXN, ABC-70-RXN; BiGG SULabc, SULabcpp; Rhea 10192, 10193, 10194, 10195; also called ATP phosphohydrolase (sulfate-importing); Sulfate-ABC transport; sulfate transport via ABC system; sulfate-transporting ATPase; obsolete duplicate of rxn05153
H2O [inside] + ATP [inside] + H2S2O3 [outside] => ADP [inside] + Phosphate [inside] + H+ [inside] + H2S2O3 [inside]
  ABC-7-RXN.cp, rxn09329; EC 3.6.3.25, 7.3.2.d; dG'0 -6.3 +/- 0.1 kcal/mol (eQuilibrator); MetaCyc ABC-7-RXN; BiGG TSULabc, TSULabcpp; Rhea 29871, 29872, 29873, 29874; also called Thiosulfate-ABC transport; thiosulfate transport via ABC system; obsolete duplicate of rxn05176
H2O [inside] + ATP [inside] + Sulfate [outside] => ADP [inside] + Phosphate [inside] + Sulfate [inside] + H+ [outside]
  TRANS-RXN4LZ-6845.cd, rxn29239; EC 3.6.3.25; dG'0 -6.3 +/- 0.1 kcal/mol (eQuilibrator)
H2O [inside] + ATP [inside] + Nitrate [outside] => ADP [inside] + Phosphate [inside] + H+ [inside] + Nitrate [inside]
  nitrate-transporting ATPase, rxn05171; EC 3.6.3.26, 7.3.2.e; dG'0 -6.3 +/- 0.1 kcal/mol (eQuilibrator); MetaCyc 3.6.3.26-RXN; Rhea 13181, 13182, 13183, 13184; also called ATP phosphohydrolase (nitrate-importing); Nitrate-ABC transport; transport of no3- (primary active atp)
H2O [inside] + ATP [inside] + Phosphate [outside] => ADP [inside] + 2 Phosphate [inside] + H+ [inside]
  phosphate-transporting ATPase, rxn05145; EC 3.6.3.27, 3.A.1.7.-, 7.3.2.1; dG'0 -6.3 +/- 0.1 kcal/mol (eQuilibrator); MetaCyc 3.6.3.27-RXN, ABC-27-RXN; BiGG PIabc, PIuabcpp; Rhea 24440, 24441, 24442, 24443; also called ABC phosphate transporter; ABC-27-RXN.cp; ATP phosphohydrolase (phosphate-importing); Orthophosphate-ABC transport
H2O [inside] + ATP [inside] + Phosphate [outside] => ADP [inside] + 2 Phosphate [inside] + H+ [inside]
  ABC-27-RXN.cp, rxn09122; EC 3.6.3.27, 3.A.1.7.-, 7.3.2.1; dG'0 -6.3 +/- 0.1 kcal/mol (eQuilibrator); MetaCyc 3.6.3.27-RXN, ABC-27-RXN; BiGG PIabc, PIuabcpp; Rhea 24440, 24441, 24442, 24443; also called ABC phosphate transporter; ATP phosphohydrolase (phosphate-importing); Orthophosphate-ABC transport; RXNBWI-115520.ce; obsolete duplicate of rxn05145
H2O [inside] + ATP [inside] + Phosphonate [outside] => ADP [inside] + Phosphate [inside] + H+ [inside] + Phosphonate [inside]
  phosphonate-transporting ATPase, rxn13892; EC 3.6.3.28, 7.3.2.2; dG'0 -6.3 +/- 0.1 kcal/mol (eQuilibrator); MetaCyc 3.6.3.28-RXN; Rhea 18065, 18066, 18067, 18068; also called ATP phosphohydrolase (phosphonate-transporting)
H2O [inside] + ATP [inside] + Alkylphosphonates [outside] => ADP [inside] + Phosphate [inside] + H+ [inside] + Alkylphosphonates [inside]
  ABC-23-RXN.cp, rxn27633; EC 3.6.3.28; dG'0 -6.3 +/- 0.1 kcal/mol (eQuilibrator); MetaCyc ABC-23-RXN
H2O [inside] + ATP [inside] + Molybdate [outside] => ADP [inside] + Phosphate [inside] + H+ [inside] + Molybdate [inside]
  ATP phosphohydrolase (molybdate-importing), rxn05619; EC 3.6.3.29, 3.A.1.8.-; dG'0 -6.3 +/- 0.1 kcal/mol (eQuilibrator); MetaCyc 3.6.3.29-RXN, ABC-19-RXN; BiGG MOBDabc, MOBDabcpp; Rhea 22020, 22021, 22022, 22023; also called ABC-19-RXN.cp; molybdate transport via ABC system; molybdate-transporting ATPase
H2O [inside] + ATP [inside] + Molybdate [outside] => ADP [inside] + Phosphate [inside] + H+ [inside] + Molybdate [inside]
  ABC-19-RXN.cp, rxn08955; EC 3.6.3.29, 3.A.1.8.-; dG'0 -6.3 +/- 0.1 kcal/mol (eQuilibrator); MetaCyc 3.6.3.29-RXN, ABC-19-RXN; BiGG MOBDabc, MOBDabcpp; Rhea 22020, 22021, 22022, 22023; also called ATP phosphohydrolase (molybdate-importing); molybdate transport via ABC system; molybdate-transporting ATPase; obsolete duplicate of rxn05619
H2O [inside] + ATP [inside] + Fe+3 [outside] => ADP [inside] + Phosphate [inside] + H+ [inside] + Fe+3 [inside]
  ATP phosphohydrolase (ferric-ion-transporting), rxn05195; EC 3.6.3.30, 7.2.2.e; dG'0 -6.3 +/- 0.1 kcal/mol (eQuilibrator); MetaCyc 3.6.3.30-RXN; BiGG FE3abc, FE3abcpp; Rhea 12332, 12333, 12334, 12335; also called Fe3+-ABC transport; Fe3+-transporting ATPase; iron (III) transport via ABC system
H2O [inside] + ATP [inside] + Fe+3 [outside] => ADP [inside] + Phosphate [inside] + H+ [inside] + Fe+3 [inside]
  iron (III) transport via ABC system (periplasm to cytoplasm), rxn08477; EC 3.6.3.30, 7.2.2.e; dG'0 -6.3 +/- 0.1 kcal/mol (eQuilibrator); MetaCyc 3.6.3.30-RXN; BiGG FE3abc, FE3abcpp; Rhea 12332, 12333, 12334, 12335; also called ATP phosphohydrolase (ferric-ion-transporting); Fe3+-ABC transport; Fe3+-transporting ATPase; iron (III) transport via ABC system; obsolete duplicate of rxn05195
H2O [inside] + ATP [inside] + Putrescine [outside] => ADP [inside] + Phosphate [inside] + H+ [inside] + Putrescine [inside]
  putrescine transport via ABC system, rxn05163; EC 3.6.3.31; dG'0 -6.3 +/- 0.1 kcal/mol (eQuilibrator); MetaCyc ABC-25-RXN; BiGG PTRCabc, PTRCabcpp; Rhea 29995, 29996, 29997, 29998; also called ABC-25-RXN.cp; Putrescine-ABC transport; spermidine/putrescine ABC transporter permease protein
H2O [inside] + ATP [inside] + Spermidine [outside] => ADP [inside] + Phosphate [inside] + H+ [inside] + Spermidine [inside]
  spermidine transport via ABC system, rxn05175; EC 3.6.3.31; dG'0 -6.3 +/- 0.1 kcal/mol (eQuilibrator); MetaCyc ABC-24-RXN; BiGG SPMDabc, SPMDabcpp; Rhea 29999, 30000, 30001, 30002; also called ABC-24-RXN.cp; Spermidine-ABC transport; spermidine/putrescine ABC transporter permease protein
H2O [inside] + ATP [inside] + Putrescine [outside] => ADP [inside] + Phosphate [inside] + H+ [inside] + Putrescine [inside]
  ABC-25-RXN.cp, rxn09213; EC 3.6.3.31; dG'0 -6.3 +/- 0.1 kcal/mol (eQuilibrator); MetaCyc ABC-25-RXN; BiGG PTRCabc, PTRCabcpp; Rhea 29995, 29996, 29997, 29998; also called Putrescine-ABC transport; putrescine transport via ABC system; spermidine/putrescine ABC transporter permease protein; obsolete duplicate of rxn05163, rxn11263
H2O [inside] + ATP [inside] + Spermidine [outside] => ADP [inside] + Phosphate [inside] + H+ [inside] + Spermidine [inside]
  ABC-24-RXN.cp, rxn09263; EC 3.6.3.31; dG'0 -6.3 +/- 0.1 kcal/mol (eQuilibrator); MetaCyc ABC-24-RXN; BiGG SPMDabc, SPMDabcpp; Rhea 29999, 30000, 30001, 30002; also called Spermidine-ABC transport; spermidine transport via ABC system; spermidine/putrescine ABC transporter permease protein; obsolete duplicate of rxn05175, rxn11262
H2O [inside] + ATP [inside] + Spermidine [outside] => ADP [inside] + Phosphate [inside] + H+ [inside] + Spermidine [inside]
  spermidine/putrescine ABC transporter permease protein, rxn11262; EC 3.6.3.31; dG'0 -6.3 +/- 0.1 kcal/mol (eQuilibrator); MetaCyc ABC-24-RXN; BiGG SPMDabc, SPMDabcpp; Rhea 29999, 30000, 30001, 30002; also called ABC-24-RXN.cp; Spermidine-ABC transport; spermidine transport via ABC system; obsolete duplicate of rxn05175, rxn09263
H2O [inside] + ATP [inside] + Putrescine [outside] => ADP [inside] + Phosphate [inside] + H+ [inside] + Putrescine [inside]
  spermidine/putrescine ABC transporter permease protein, rxn11263; EC 3.6.3.31; dG'0 -6.3 +/- 0.1 kcal/mol (eQuilibrator); MetaCyc ABC-25-RXN; BiGG PTRCabc, PTRCabcpp; Rhea 29995, 29996, 29997, 29998; also called ABC-25-RXN.cp; Putrescine-ABC transport; putrescine transport via ABC system; obsolete duplicate of rxn05163, rxn09213
H2O [inside] + ATP [inside] + Polyamines [outside] => ADP [inside] + Phosphate [inside] + H+ [inside] + Polyamines [inside]
  ATP phosphohydrolase (polyamine-importing), rxn18664; EC 3.6.3.31, 7.6.2.k; dG'0 -6.3 +/- 0.1 kcal/mol (eQuilibrator); MetaCyc 3.6.3.31-RXN; also called polyamine-transporting ATPase
H2O [inside] + ATP [inside] + N1,N12-Diacetylspermine [outside] => ADP [inside] + Phosphate [inside] + H+ [inside] + N1,N12-Diacetylspermine [inside]
  ATP phosphohydrolase (polyamine-importing), rxn18665; EC 3.6.3.31; dG'0 -6.3 +/- 0.1 kcal/mol (eQuilibrator); MetaCyc 3.6.3.31-RXN; also called polyamine-transporting ATPase
H2O [inside] + ATP [inside] + Thermospermine [outside] => ADP [inside] + Phosphate [inside] + H+ [inside] + Thermospermine [inside]
  ATP phosphohydrolase (polyamine-importing), rxn18666; EC 3.6.3.31; dG'0 -6.3 +/- 0.1 kcal/mol (eQuilibrator); MetaCyc 3.6.3.31-RXN; also called polyamine-transporting ATPase
H2O [inside] + ATP [inside] + N1-aminopropylagmatine [outside] => ADP [inside] + Phosphate [inside] + H+ [inside] + N1-aminopropylagmatine [inside]
  ATP phosphohydrolase (polyamine-importing), rxn18667; EC 3.6.3.31; dG'0 -6.3 +/- 0.1 kcal/mol (eQuilibrator); MetaCyc 3.6.3.31-RXN; also called polyamine-transporting ATPase
H2O [inside] + ATP [inside] + N-(3-aminopropyl)-N'-(3-((3-aminopropyl)amino)propyl)-1,3-propanediamine [outside] => ADP [inside] + Phosphate [inside] + H+ [inside] + N-(3-aminopropyl)-N'-(3-((3-aminopropyl)amino)propyl)-1,3-propanediamine [inside]
  ATP phosphohydrolase (polyamine-importing), rxn18668; EC 3.6.3.31; dG'0 -6.3 +/- 0.1 kcal/mol (eQuilibrator); MetaCyc 3.6.3.31-RXN; also called polyamine-transporting ATPase
H2O [inside] + ATP [inside] + Quaternary-Amines [outside] => ADP [inside] + Phosphate [inside] + H+ [inside] + Quaternary-Amines [inside]
  quaternary-amine-transporting ATPase, rxn18669; EC 3.6.3.32, 7.6.2.h; dG'0 -6.3 +/- 0.1 kcal/mol (eQuilibrator); MetaCyc 3.6.3.32-RXN, RXN-8638; also called ATP phosphohydrolase (quaternary-amine-importing); RXN-8638.cp
H2O [inside] + ATP [inside] + Quaternary-Amines [outside] => ADP [inside] + Phosphate [inside] + H+ [inside] + Quaternary-Amines [inside]
  RXN-8638.cp, rxn28407; EC 3.6.3.32, 7.6.2.h; dG'0 -6.3 +/- 0.1 kcal/mol (eQuilibrator); MetaCyc 3.6.3.32-RXN, RXN-8638; also called ATP phosphohydrolase (quaternary-amine-importing); quaternary-amine-transporting ATPase; obsolete duplicate of rxn18669
H2O [inside] + ATP [inside] + Vitamin B12r [outside] => ADP [inside] + Phosphate [inside] + H+ [inside] + Vitamin B12r [inside]
  ATP phosphohydrolase (vitamin B12-importing), rxn05515; EC 3.6.3.33; dG'0 -6.3 +/- 0.1 kcal/mol (eQuilibrator); MetaCyc 3.6.3.33-RXN; also called Cobalamin uptake in via ABC transport; vitamin B12-transporting ATPase
H2O [inside] + ATP [inside] + Calomide [outside] => ADP [inside] + Phosphate [inside] + H+ [inside] + Calomide [inside]
  Adenosylcobalamin transport via ABC system (periplasm), rxn08070; EC 3.6.3.33; dG'0 -6.3 +/- 0.1 kcal/mol (eQuilibrator); MetaCyc 3.6.3.33-RXN; BiGG ADOCBLabcpp; also called ATP phosphohydrolase (vitamin B12-importing); Adenosylcobalamin transport via ABC system; vitamin B12-transporting ATPase
H2O [inside] + ATP [inside] + Cbl [outside] => ADP [inside] + Phosphate [inside] + H+ [inside] + Cbl [inside]
  ABC-5-RXN.cp, rxn08192; EC 3.6.3.33; dG'0 -6.3 +/- 0.1 kcal/mol (eQuilibrator); MetaCyc 3.6.3.33-RXN, ABC-5-RXN; BiGG CBL1abc, CBL1abcpp; also called ATP phosphohydrolase (vitamin B12-importing); Cob(1)alamin transport via ABC system; vitamin B12-transporting ATPase
H2O [inside] + ATP [inside] + Cbl [outside] => ADP [inside] + Phosphate [inside] + H+ [inside] + Cbl [inside]
  ATP phosphohydrolase (vitamin B12-importing), rxn10147; EC 3.6.3.33; dG'0 -6.3 +/- 0.1 kcal/mol (eQuilibrator); MetaCyc 3.6.3.33-RXN, ABC-5-RXN; BiGG CBL1abc, CBL1abcpp; also called ABC-5-RXN.cp; Cob(1)alamin transport via ABC system; vitamin B12-transporting ATPase; obsolete duplicate of rxn08192
H2O [inside] + ATP [inside] + Vitamins-B12 [outside] => ADP [inside] + Phosphate [inside] + H+ [inside] + Vitamins-B12 [inside]
  ATP phosphohydrolase (vitamin B12-importing), rxn18670; EC 3.6.3.33; dG'0 -6.3 +/- 0.1 kcal/mol (eQuilibrator); MetaCyc 3.6.3.33-RXN; also called vitamin B12-transporting ATPase
H2O [inside] + ATP [inside] + Calomide [outside] => ADP [inside] + Phosphate [inside] + H+ [inside] + Calomide [inside]
  ATP phosphohydrolase (vitamin B12-importing), rxn18671; EC 3.6.3.33; dG'0 -6.3 +/- 0.1 kcal/mol (eQuilibrator); MetaCyc 3.6.3.33-RXN; BiGG ADOCBLabcpp; also called Adenosylcobalamin transport via ABC system; vitamin B12-transporting ATPase; obsolete duplicate of rxn08070
H2O [inside] + ATP [inside] + 5-methoxybenzimidazolylcobamide [outside] => ADP [inside] + Phosphate [inside] + H+ [inside] + 5-methoxybenzimidazolylcobamide [inside]
  ATP phosphohydrolase (vitamin B12-importing), rxn18672; EC 3.6.3.33; dG'0 -6.3 +/- 0.1 kcal/mol (eQuilibrator); MetaCyc 3.6.3.33-RXN; also called vitamin B12-transporting ATPase
H2O [inside] + ATP [inside] + Dicopac [outside] => ADP [inside] + Phosphate [inside] + H+ [inside] + Dicopac [inside]
  ATP phosphohydrolase (vitamin B12-importing), rxn18674; EC 3.6.3.33; dG'0 -6.3 +/- 0.1 kcal/mol (eQuilibrator); MetaCyc 3.6.3.33-RXN; also called vitamin B12-transporting ATPase
H2O [inside] + ATP [inside] + Methylcobalamin [outside] => ADP [inside] + Phosphate [inside] + H+ [inside] + Methylcobalamin [inside]
  ATP phosphohydrolase (vitamin B12-importing), rxn18675; EC 3.6.3.33; dG'0 -6.3 +/- 0.1 kcal/mol (eQuilibrator); MetaCyc 3.6.3.33-RXN; also called vitamin B12-transporting ATPase
H2O [inside] + ATP [inside] + hydroxycobalamin [outside] => ADP [inside] + Phosphate [inside] + H+ [inside] + hydroxycobalamin [inside]
  ATP phosphohydrolase (vitamin B12-importing), rxn18676; EC 3.6.3.33; dG'0 -6.3 +/- 0.1 kcal/mol (eQuilibrator); MetaCyc 3.6.3.33-RXN; also called vitamin B12-transporting ATPase
H2O [inside] + ATP [inside] + Fe(III)dicitrate [outside] => ADP [inside] + Phosphate [inside] + H+ [inside] + Fe(III)dicitrate [inside]
  Fe(III)dicitrate-ABC transport, rxn05189; EC 3.6.3.34, 7.2.2.r; dG'0 -6.3 +/- 0.1 kcal/mol (eQuilibrator); MetaCyc ABC-9-RXN; Rhea 58912, 58913, 58914, 58915; also called ABC-9-RXN.cp
H2O [inside] + ATP [inside] + Fe-siderophores [outside] => ADP [inside] + Phosphate [inside] + H+ [inside] + Fe-siderophores [inside]
  3.6.3.34-RXN.ce, rxn18677; EC 3.6.3.34; dG'0 -6.3 +/- 0.1 kcal/mol (eQuilibrator); MetaCyc 3.6.3.34-RXN; also called ATP phosphohydrolase (iron-chelate-importing); iron-chelate-transporting ATPase
H2O [inside] + ATP [inside] + ferric enterobactin [outside] => ADP [inside] + Phosphate [inside] + H+ [inside] + ferric enterobactin [inside]
  ABC-10-RXN.cp, rxn27626; EC 3.6.3.34, 7.2.2.q; dG'0 -6.3 +/- 0.1 kcal/mol (eQuilibrator); MetaCyc ABC-10-RXN; Rhea 58492, 58493, 58494, 58495
H2O [inside] + ATP [inside] + Ferric-Hydroxamate-Complexes [outside] => ADP [inside] + Phosphate [inside] + H+ [inside] + Ferric-Hydroxamate-Complexes [inside]
  ABC-11-RXN.cp, rxn27627; EC 3.6.3.34, 7.2.2.p; dG'0 -6.3 +/- 0.1 kcal/mol (eQuilibrator); MetaCyc 3.6.3.18-RXN, ABC-11-RXN
H2O [inside] + ATP [inside] + Fe(III)dicitrate [outside] => ADP [inside] + Phosphate [inside] + H+ [inside] + Fe(III)dicitrate [inside]
  ABC-9-RXN.cp, rxn27655; EC 3.6.3.34, 7.2.2.r; dG'0 -6.3 +/- 0.1 kcal/mol (eQuilibrator); MetaCyc ABC-9-RXN; Rhea 58912, 58913, 58914, 58915; also called Fe(III)dicitrate-ABC transport; obsolete duplicate of rxn05189
H2O [inside] + ATP [inside] + Mn2+ [outside] => ADP [inside] + Phosphate [inside] + Mn2+ [inside] + H+ [inside]
  ABC-type manganese permease complex, rxn05149; EC 3.6.3.35, 3.A.1.15.-, 7.2.2.c; dG'0 -6.3 +/- 0.1 kcal/mol (eQuilibrator); MetaCyc 3.6.3.35-RXN, TRANS-RXN-488; BiGG MNabc; Rhea 17365, 17366, 17367, 17368; also called ATP phosphohydrolase (manganese-importing); Manganese-ABC transport; manganese transport via ABC system; manganese-transporting ATPase
H2O [inside] + ATP [inside] + Taurine [outside] => ADP [inside] + Phosphate [inside] + H+ [inside] + Taurine [inside]
  ATP phosphohydrolase (taurine-importing), rxn05172; EC 3.6.3.36, 3.A.1.17.-; dG'0 -6.3 +/- 0.1 kcal/mol (eQuilibrator); MetaCyc 3.6.3.36-RXN, ABC-64-RXN; BiGG TAURabc, TAURabcpp; Rhea 14613, 14614, 14615, 14616; also called ABC-64-RXN.cp; Taurine-ABC transport; taurine transport via ABC system; taurine-transporting ATPase
H2O [inside] + ATP [inside] + Taurine [outside] => ADP [inside] + Phosphate [inside] + H+ [inside] + Taurine [inside]
  ABC-64-RXN.cp, rxn09285; EC 3.6.3.36, 3.A.1.17.-; dG'0 -6.3 +/- 0.1 kcal/mol (eQuilibrator); MetaCyc 3.6.3.36-RXN, ABC-64-RXN; BiGG TAURabc, TAURabcpp; Rhea 14613, 14614, 14615, 14616; also called ATP phosphohydrolase (taurine-importing); Taurine-ABC transport; taurine transport via ABC system; taurine-transporting ATPase; obsolete duplicate of rxn05172
H2O [inside] + ATP [inside] + Guanine [outside] => ADP [inside] + Phosphate [inside] + H+ [inside] + Guanine [inside]
  guanine-transporting ATPase, rxn18678; EC 3.6.3.37; dG'0 -6.3 +/- 0.1 kcal/mol (eQuilibrator); MetaCyc 3.6.3.37-RXN; Rhea 20832, 20833, 20834, 20835; also called ATP phosphohydrolase (guanine-importing)